Type: small molecule
Organism: Homo sapiens

Targets:
- [this small molecule] up-regulates the quantity of 2'-deoxyinosine (small molecule) as its precursor. PMID 35063692
- [this small molecule] up-regulates the quantity of IMP (small molecule) as its precursor. PMID 10338013
- [this small molecule] up-regulates the quantity of inosine (small molecule) as its precursor. PMID 35063692

Regulator: hypoxanthine
Identifier: CHEBI:17368